Taz1p (UniProt N1NWI7) (part 2 of 35)

Organism: Saccharomyces cerevisiae S288C

Reactions:
2-MLCL(10:0/12:0/18:1(9Z)/0:0) => CL(10:0/12:0/18:1(9Z)/22:1(11Z))
2-MLCL(10:0/12:0/18:1(9Z)/0:0) => CL(10:0/12:0/18:1(9Z)/22:1(9Z))
2-MLCL(10:0/12:0/18:1(9Z)/0:0) => CL(10:0/12:0/18:1(9Z)/24:0)
2-MLCL(10:0/12:0/18:1(9Z)/0:0) => CL(10:0/12:0/18:1(9Z)/24:1(11Z))
2-MLCL(10:0/12:0/18:1(9Z)/0:0) => CL(10:0/12:0/18:1(9Z)/24:1(9Z))
2-MLCL(10:0/12:0/18:1(9Z)/0:0) => CL(10:0/12:0/18:1(9Z)/26:0)
2-MLCL(10:0/12:0/18:1(9Z)/0:0) => CL(10:0/12:0/18:1(9Z)/26:1(11Z))
2-MLCL(10:0/12:0/18:1(9Z)/0:0) => CL(10:0/12:0/18:1(9Z)/26:1(9Z))
2-MLCL(10:0/12:0/18:1(9Z)/0:0) => CL(10:0/12:0/18:1(9Z)/28:0)
2-MLCL(10:0/12:0/18:1(9Z)/0:0) => CL(10:0/12:0/18:1(9Z)/28:1(11Z))
2-MLCL(10:0/12:0/18:1(9Z)/0:0) => CL(10:0/12:0/18:1(9Z)/28:1(9Z))
2-MLCL(10:0/12:0/18:1(9Z)/0:0) => CL(10:0/12:0/18:1(9Z)/30:0)
2-MLCL(12:0/20:0/20:0/0:0) => CL(10:0/12:0/20:0/20:0)
2-MLCL(10:0/12:0/20:0/0:0) => CL(10:0/12:0/20:0/20:1(11Z))
2-MLCL(10:0/12:0/20:0/0:0) => CL(10:0/12:0/20:0/20:1(13Z))
2-MLCL(12:0/20:0/22:0/0:0) => CL(10:0/12:0/20:0/22:0)
2-MLCL(10:0/12:0/20:0/0:0) => CL(10:0/12:0/20:0/22:1(11Z))
2-MLCL(10:0/12:0/20:0/0:0) => CL(10:0/12:0/20:0/22:1(9Z))
2-MLCL(12:0/20:0/24:0/0:0) => CL(10:0/12:0/20:0/24:0)
2-MLCL(10:0/12:0/20:0/0:0) => CL(10:0/12:0/20:0/24:1(11Z))
2-MLCL(10:0/12:0/20:0/0:0) => CL(10:0/12:0/20:0/24:1(9Z))
2-MLCL(10:0/12:0/20:0/0:0) => CL(10:0/12:0/20:0/26:0)
2-MLCL(10:0/12:0/20:0/0:0) => CL(10:0/12:0/20:0/26:1(11Z))
2-MLCL(10:0/12:0/20:0/0:0) => CL(10:0/12:0/20:0/26:1(9Z))
2-MLCL(10:0/12:0/20:0/0:0) => CL(10:0/12:0/20:0/28:0)
2-MLCL(10:0/12:0/20:0/0:0) => CL(10:0/12:0/20:0/28:1(11Z))
2-MLCL(10:0/12:0/20:0/0:0) => CL(10:0/12:0/20:0/28:1(9Z))
2-MLCL(10:0/12:0/20:0/0:0) => CL(10:0/12:0/20:0/30:0)
2-MLCL(10:0/12:0/20:1(11Z)/0:0) => CL(10:0/12:0/20:1(11Z)/20:1(11Z))
2-MLCL(10:0/12:0/20:1(11Z)/0:0) => CL(10:0/12:0/20:1(11Z)/20:1(13Z))
2-MLCL(10:0/12:0/20:1(11Z)/0:0) => CL(10:0/12:0/20:1(11Z)/22:0)
2-MLCL(10:0/12:0/20:1(11Z)/0:0) => CL(10:0/12:0/20:1(11Z)/22:1(11Z))
2-MLCL(10:0/12:0/20:1(11Z)/0:0) => CL(10:0/12:0/20:1(11Z)/22:1(9Z))
2-MLCL(10:0/12:0/20:1(11Z)/0:0) => CL(10:0/12:0/20:1(11Z)/24:0)
2-MLCL(10:0/12:0/20:1(11Z)/0:0) => CL(10:0/12:0/20:1(11Z)/24:1(11Z))
2-MLCL(10:0/12:0/20:1(11Z)/0:0) => CL(10:0/12:0/20:1(11Z)/24:1(9Z))
2-MLCL(10:0/12:0/20:1(11Z)/0:0) => CL(10:0/12:0/20:1(11Z)/26:0)
2-MLCL(10:0/12:0/20:1(11Z)/0:0) => CL(10:0/12:0/20:1(11Z)/26:1(11Z))
2-MLCL(10:0/12:0/20:1(11Z)/0:0) => CL(10:0/12:0/20:1(11Z)/26:1(9Z))
2-MLCL(10:0/12:0/20:1(11Z)/0:0) => CL(10:0/12:0/20:1(11Z)/28:0)
2-MLCL(10:0/12:0/20:1(11Z)/0:0) => CL(10:0/12:0/20:1(11Z)/28:1(11Z))
2-MLCL(10:0/12:0/20:1(11Z)/0:0) => CL(10:0/12:0/20:1(11Z)/28:1(9Z))
2-MLCL(10:0/12:0/20:1(11Z)/0:0) => CL(10:0/12:0/20:1(11Z)/30:0)
2-MLCL(16:0/16:0/16:0/0:0) => CL(10:0/12:0/20:1(13Z)/20:1(11Z))
2-MLCL(16:0/16:0/16:0/0:0) => CL(10:0/12:0/20:1(13Z)/20:1(13Z))
2-MLCL(16:0/16:0/16:0/0:0) => CL(10:0/12:0/20:1(13Z)/22:0)
2-MLCL(16:0/16:0/16:0/0:0) => CL(10:0/12:0/20:1(13Z)/22:1(11Z))
2-MLCL(16:0/16:0/16:0/0:0) => CL(10:0/12:0/20:1(13Z)/22:1(9Z))
2-MLCL(16:0/16:0/16:0/0:0) => CL(10:0/12:0/20:1(13Z)/24:0)
2-MLCL(16:0/16:0/16:0/0:0) => CL(10:0/12:0/20:1(13Z)/24:1(11Z))
2-MLCL(16:0/16:0/16:0/0:0) => CL(10:0/12:0/20:1(13Z)/24:1(9Z))
2-MLCL(16:0/16:0/16:0/0:0) => CL(10:0/12:0/20:1(13Z)/26:0)
2-MLCL(16:0/16:0/16:0/0:0) => CL(10:0/12:0/20:1(13Z)/26:1(11Z))
2-MLCL(16:0/16:0/16:0/0:0) => CL(10:0/12:0/20:1(13Z)/26:1(9Z))
2-MLCL(16:0/16:0/16:0/0:0) => CL(10:0/12:0/20:1(13Z)/28:0)
2-MLCL(16:0/16:0/16:0/0:0) => CL(10:0/12:0/20:1(13Z)/28:1(11Z))
2-MLCL(16:0/16:0/16:0/0:0) => CL(10:0/12:0/20:1(13Z)/28:1(9Z))
2-MLCL(16:0/16:0/16:0/0:0) => CL(10:0/12:0/20:1(13Z)/30:0)
2-MLCL(12:0/22:0/22:0/0:0) => CL(10:0/12:0/22:0/22:0)
2-MLCL(10:0/12:0/22:0/0:0) => CL(10:0/12:0/22:0/22:1(11Z))
2-MLCL(10:0/12:0/22:0/0:0) => CL(10:0/12:0/22:0/22:1(9Z))
2-MLCL(10:0/12:0/22:0/0:0) => CL(10:0/12:0/22:0/24:0)
2-MLCL(10:0/12:0/22:0/0:0) => CL(10:0/12:0/22:0/24:1(11Z))
2-MLCL(10:0/12:0/22:0/0:0) => CL(10:0/12:0/22:0/24:1(9Z))
2-MLCL(10:0/12:0/22:0/0:0) => CL(10:0/12:0/22:0/26:0)
2-MLCL(10:0/12:0/22:0/0:0) => CL(10:0/12:0/22:0/26:1(11Z))
2-MLCL(10:0/12:0/22:0/0:0) => CL(10:0/12:0/22:0/26:1(9Z))
2-MLCL(10:0/12:0/22:0/0:0) => CL(10:0/12:0/22:0/28:0)
2-MLCL(10:0/12:0/22:0/0:0) => CL(10:0/12:0/22:0/28:1(11Z))
2-MLCL(10:0/12:0/22:0/0:0) => CL(10:0/12:0/22:0/28:1(9Z))
2-MLCL(16:0/16:0/16:0/0:0) => CL(10:0/12:0/22:1(11Z)/22:1(11Z))
2-MLCL(16:0/16:0/16:0/0:0) => CL(10:0/12:0/22:1(11Z)/22:1(9Z))
2-MLCL(16:0/16:0/16:0/0:0) => CL(10:0/12:0/22:1(11Z)/24:0)
2-MLCL(16:0/16:0/16:0/0:0) => CL(10:0/12:0/22:1(11Z)/24:1(11Z))
2-MLCL(16:0/16:0/16:0/0:0) => CL(10:0/12:0/22:1(11Z)/24:1(9Z))
2-MLCL(16:0/16:0/16:0/0:0) => CL(10:0/12:0/22:1(11Z)/26:0)
2-MLCL(16:0/16:0/16:0/0:0) => CL(10:0/12:0/22:1(11Z)/26:1(11Z))
2-MLCL(16:0/16:0/16:0/0:0) => CL(10:0/12:0/22:1(11Z)/26:1(9Z))
2-MLCL(16:0/16:0/16:0/0:0) => CL(10:0/12:0/22:1(11Z)/28:0)
2-MLCL(16:0/16:0/16:0/0:0) => CL(10:0/12:0/22:1(11Z)/28:1(11Z))
2-MLCL(16:0/16:0/16:0/0:0) => CL(10:0/12:0/22:1(11Z)/28:1(9Z))
2-MLCL(16:0/16:0/16:0/0:0) => CL(10:0/12:0/22:1(9Z)/22:1(11Z))
2-MLCL(16:0/16:0/16:0/0:0) => CL(10:0/12:0/22:1(9Z)/22:1(9Z))
2-MLCL(16:0/16:0/16:0/0:0) => CL(10:0/12:0/22:1(9Z)/24:0)
2-MLCL(16:0/16:0/16:0/0:0) => CL(10:0/12:0/22:1(9Z)/24:1(11Z))
2-MLCL(16:0/16:0/16:0/0:0) => CL(10:0/12:0/22:1(9Z)/24:1(9Z))
2-MLCL(16:0/16:0/16:0/0:0) => CL(10:0/12:0/22:1(9Z)/26:0)
2-MLCL(16:0/16:0/16:0/0:0) => CL(10:0/12:0/22:1(9Z)/26:1(11Z))
2-MLCL(16:0/16:0/16:0/0:0) => CL(10:0/12:0/22:1(9Z)/26:1(9Z))
2-MLCL(16:0/16:0/16:0/0:0) => CL(10:0/12:0/22:1(9Z)/28:0)
2-MLCL(16:0/16:0/16:0/0:0) => CL(10:0/12:0/22:1(9Z)/28:1(11Z))
2-MLCL(16:0/16:0/16:0/0:0) => CL(10:0/12:0/22:1(9Z)/28:1(9Z))
2-MLCL(16:0/16:0/16:0/0:0) => CL(10:0/12:0/23:1(11Z)/23:1(11Z))
2-MLCL(16:0/16:0/16:0/0:0) => CL(10:0/12:0/23:1(11Z)/23:1(9Z))
2-MLCL(16:0/16:0/16:0/0:0) => CL(10:0/12:0/23:1(11Z)/25:0)
2-MLCL(16:0/16:0/16:0/0:0) => CL(10:0/12:0/23:1(11Z)/25:1(11Z))
2-MLCL(16:0/16:0/16:0/0:0) => CL(10:0/12:0/23:1(11Z)/25:1(9Z))
2-MLCL(16:0/16:0/16:0/0:0) => CL(10:0/12:0/23:1(11Z)/27:0)
2-MLCL(16:0/16:0/16:0/0:0) => CL(10:0/12:0/23:1(11Z)/27:1(11Z))
2-MLCL(16:0/16:0/16:0/0:0) => CL(10:0/12:0/23:1(11Z)/27:1(9Z))
2-MLCL(10:0/12:0/23:1(9Z)/0:0) => CL(10:0/12:0/23:1(9Z)/23:1(11Z))
2-MLCL(10:0/12:0/23:1(9Z)/0:0) => CL(10:0/12:0/23:1(9Z)/23:1(9Z))
2-MLCL(10:0/12:0/23:1(9Z)/0:0) => CL(10:0/12:0/23:1(9Z)/25:0)
2-MLCL(10:0/12:0/23:1(9Z)/0:0) => CL(10:0/12:0/23:1(9Z)/25:1(11Z))
2-MLCL(10:0/12:0/23:1(9Z)/0:0) => CL(10:0/12:0/23:1(9Z)/25:1(9Z))
2-MLCL(10:0/12:0/23:1(9Z)/0:0) => CL(10:0/12:0/23:1(9Z)/27:0)
2-MLCL(10:0/12:0/23:1(9Z)/0:0) => CL(10:0/12:0/23:1(9Z)/27:1(11Z))
2-MLCL(10:0/12:0/23:1(9Z)/0:0) => CL(10:0/12:0/23:1(9Z)/27:1(9Z))
2-MLCL(10:0/12:0/24:0/0:0) => CL(10:0/12:0/24:0/24:0)
2-MLCL(10:0/12:0/24:0/0:0) => CL(10:0/12:0/24:0/26:0)
2-MLCL(10:0/12:0/24:0/0:0) => CL(10:0/12:0/24:0/26:1(11Z))
2-MLCL(10:0/12:0/24:0/0:0) => CL(10:0/12:0/24:0/26:1(9Z))
2-MLCL(16:0/16:0/16:0/0:0) => CL(10:0/12:0/24:1(11Z)/24:0)
2-MLCL(16:0/16:0/16:0/0:0) => CL(10:0/12:0/24:1(11Z)/24:1(11Z))
2-MLCL(16:0/16:0/16:0/0:0) => CL(10:0/12:0/24:1(11Z)/24:1(9Z))
2-MLCL(16:0/16:0/16:0/0:0) => CL(10:0/12:0/24:1(11Z)/26:0)
2-MLCL(16:0/16:0/16:0/0:0) => CL(10:0/12:0/24:1(11Z)/26:1(11Z))
2-MLCL(16:0/16:0/16:0/0:0) => CL(10:0/12:0/24:1(11Z)/26:1(9Z))
2-MLCL(16:0/16:0/16:0/0:0) => CL(10:0/12:0/24:1(9Z)/24:0)
2-MLCL(16:0/16:0/16:0/0:0) => CL(10:0/12:0/24:1(9Z)/24:1(11Z))
2-MLCL(16:0/16:0/16:0/0:0) => CL(10:0/12:0/24:1(9Z)/24:1(9Z))
2-MLCL(16:0/16:0/16:0/0:0) => CL(10:0/12:0/24:1(9Z)/26:0)
2-MLCL(16:0/16:0/16:0/0:0) => CL(10:0/12:0/24:1(9Z)/26:1(11Z))
2-MLCL(16:0/16:0/16:0/0:0) => CL(10:0/12:0/24:1(9Z)/26:1(9Z))
2-MLCL(10:0/12:0/25:0/0:0) => CL(10:0/12:0/25:0/25:0)
2-MLCL(10:0/12:0/25:0/0:0) => CL(10:0/12:0/25:0/25:1(11Z))
2-MLCL(10:0/12:0/25:0/0:0) => CL(10:0/12:0/25:0/25:1(9Z))
2-MLCL(16:0/16:0/16:0/0:0) => CL(10:0/12:0/25:1(11Z)/25:1(11Z))
2-MLCL(16:0/16:0/16:0/0:0) => CL(10:0/12:0/25:1(11Z)/25:1(9Z))
2-MLCL(16:0/16:0/16:0/0:0) => CL(10:0/12:0/25:1(9Z)/25:1(11Z))
2-MLCL(16:0/16:0/16:0/0:0) => CL(10:0/12:0/25:1(9Z)/25:1(9Z))
2-MLCL(14:0/14:0/20:0/0:0) => CL(10:0/14:0/14:0/20:0)
2-MLCL(14:0/14:0/22:0/0:0) => CL(10:0/14:0/14:0/22:0)
2-MLCL(10:0/14:0/14:0/0:0) => CL(10:0/14:0/14:0/22:1(11Z))
2-MLCL(10:0/14:0/14:0/0:0) => CL(10:0/14:0/14:0/22:1(9Z))
2-MLCL(14:0/14:0/24:0/0:0) => CL(10:0/14:0/14:0/24:0)
2-MLCL(10:0/14:0/14:0/0:0) => CL(10:0/14:0/14:0/24:1(11Z))
2-MLCL(10:0/14:0/14:0/0:0) => CL(10:0/14:0/14:0/24:1(9Z))
2-MLCL(14:0/14:0/26:0/0:0) => CL(10:0/14:0/14:0/26:0)
2-MLCL(10:0/14:0/14:0/0:0) => CL(10:0/14:0/14:0/26:1(11Z))
2-MLCL(10:0/14:0/14:0/0:0) => CL(10:0/14:0/14:0/26:1(9Z))
2-MLCL(14:0/14:0/28:0/0:0) => CL(10:0/14:0/14:0/28:0)
2-MLCL(10:0/14:0/14:0/0:0) => CL(10:0/14:0/14:0/28:1(11Z))
2-MLCL(10:0/14:0/14:0/0:0) => CL(10:0/14:0/14:0/28:1(9Z))
2-MLCL(10:0/14:0/14:0/0:0) => CL(10:0/14:0/14:0/30:0)
2-MLCL(16:0/16:0/16:0/0:0) => CL(10:0/14:0/14:1(11Z)/22:0)
2-MLCL(16:0/16:0/16:0/0:0) => CL(10:0/14:0/14:1(11Z)/22:1(11Z))
2-MLCL(16:0/16:0/16:0/0:0) => CL(10:0/14:0/14:1(11Z)/22:1(9Z))
2-MLCL(16:0/16:0/16:0/0:0) => CL(10:0/14:0/14:1(11Z)/24:0)
2-MLCL(16:0/16:0/16:0/0:0) => CL(10:0/14:0/14:1(11Z)/24:1(11Z))
2-MLCL(16:0/16:0/16:0/0:0) => CL(10:0/14:0/14:1(11Z)/24:1(9Z))
2-MLCL(16:0/16:0/16:0/0:0) => CL(10:0/14:0/14:1(11Z)/26:0)
2-MLCL(16:0/16:0/16:0/0:0) => CL(10:0/14:0/14:1(11Z)/26:1(9Z))
2-MLCL(16:0/16:0/16:0/0:0) => CL(10:0/14:0/14:1(11Z)/28:0)
2-MLCL(16:0/16:0/16:0/0:0) => CL(10:0/14:0/14:1(11Z)/28:1(11Z))
2-MLCL(16:0/16:0/16:0/0:0) => CL(10:0/14:0/14:1(11Z)/28:1(9Z))
2-MLCL(16:0/16:0/16:0/0:0) => CL(10:0/14:0/14:1(11Z)/30:0)
2-MLCL(10:0/14:0/14:1(9Z)/0:0) => CL(10:0/14:0/14:1(9Z)/22:0)
2-MLCL(10:0/14:0/14:1(9Z)/0:0) => CL(10:0/14:0/14:1(9Z)/22:1(11Z))
2-MLCL(10:0/14:0/14:1(9Z)/0:0) => CL(10:0/14:0/14:1(9Z)/22:1(9Z))
2-MLCL(10:0/14:0/14:1(9Z)/0:0) => CL(10:0/14:0/14:1(9Z)/24:0)
2-MLCL(10:0/14:0/14:1(9Z)/0:0) => CL(10:0/14:0/14:1(9Z)/24:1(11Z))
2-MLCL(10:0/14:0/14:1(9Z)/0:0) => CL(10:0/14:0/14:1(9Z)/24:1(9Z))
2-MLCL(10:0/14:0/14:1(9Z)/0:0) => CL(10:0/14:0/14:1(9Z)/26:0)
2-MLCL(10:0/14:0/14:1(9Z)/0:0) => CL(10:0/14:0/14:1(9Z)/26:1(11Z))
2-MLCL(10:0/14:0/14:1(9Z)/0:0) => CL(10:0/14:0/14:1(9Z)/26:1(9Z))
2-MLCL(10:0/14:0/14:1(9Z)/0:0) => CL(10:0/14:0/14:1(9Z)/28:0)
2-MLCL(10:0/14:0/14:1(9Z)/0:0) => CL(10:0/14:0/14:1(9Z)/28:1(11Z))
2-MLCL(10:0/14:0/14:1(9Z)/0:0) => CL(10:0/14:0/14:1(9Z)/28:1(9Z))
2-MLCL(10:0/14:0/14:1(9Z)/0:0) => CL(10:0/14:0/14:1(9Z)/30:0)
2-MLCL(16:0/16:0/16:0/0:0) => CL(10:0/14:0/15:0/23:1(11Z))
2-MLCL(16:0/16:0/16:0/0:0) => CL(10:0/14:0/15:0/23:1(9Z))
2-MLCL(14:0/15:0/25:0/0:0) => CL(10:0/14:0/15:0/25:0)
2-MLCL(16:0/16:0/16:0/0:0) => CL(10:0/14:0/15:0/25:1(11Z))
2-MLCL(16:0/16:0/16:0/0:0) => CL(10:0/14:0/15:0/25:1(9Z))
2-MLCL(14:0/15:0/27:0/0:0) => CL(10:0/14:0/15:0/27:0)
2-MLCL(16:0/16:0/16:0/0:0) => CL(10:0/14:0/15:0/27:1(11Z))
2-MLCL(16:0/16:0/16:0/0:0) => CL(10:0/14:0/15:0/27:1(9Z))
2-MLCL(16:0/16:0/16:0/0:0) => CL(10:0/14:0/15:0/29:0)
2-MLCL(16:0/16:0/16:0/0:0) => CL(10:0/14:0/15:1(11Z)/23:1(11Z))
2-MLCL(16:0/16:0/16:0/0:0) => CL(10:0/14:0/15:1(11Z)/23:1(9Z))
2-MLCL(16:0/16:0/16:0/0:0) => CL(10:0/14:0/15:1(11Z)/25:0)
2-MLCL(16:0/16:0/16:0/0:0) => CL(10:0/14:0/15:1(11Z)/25:1(11Z))
2-MLCL(16:0/16:0/16:0/0:0) => CL(10:0/14:0/15:1(11Z)/25:1(9Z))
2-MLCL(16:0/16:0/16:0/0:0) => CL(10:0/14:0/15:1(11Z)/27:0)
2-MLCL(16:0/16:0/16:0/0:0) => CL(10:0/14:0/15:1(11Z)/27:1(11Z))
2-MLCL(16:0/16:0/16:0/0:0) => CL(10:0/14:0/15:1(11Z)/27:1(9Z))
2-MLCL(16:0/16:0/16:0/0:0) => CL(10:0/14:0/15:1(11Z)/29:0)
2-MLCL(16:0/16:0/16:0/0:0) => CL(10:0/14:0/15:1(9Z)/23:1(11Z))
2-MLCL(16:0/16:0/16:0/0:0) => CL(10:0/14:0/15:1(9Z)/23:1(9Z))
2-MLCL(16:0/16:0/16:0/0:0) => CL(10:0/14:0/15:1(9Z)/25:0)
2-MLCL(16:0/16:0/16:0/0:0) => CL(10:0/14:0/15:1(9Z)/25:1(11Z))
2-MLCL(16:0/16:0/16:0/0:0) => CL(10:0/14:0/15:1(9Z)/25:1(9Z))
2-MLCL(16:0/16:0/16:0/0:0) => CL(10:0/14:0/15:1(9Z)/27:1(11Z))
2-MLCL(16:0/16:0/16:0/0:0) => CL(10:0/14:0/15:1(9Z)/27:1(9Z))
2-MLCL(16:0/16:0/16:0/0:0) => CL(10:0/14:0/15:1(9Z)/29:0)
2-MLCL(14:0/16:0/18:0/0:0) => CL(10:0/14:0/16:0/18:0)
2-MLCL(14:0/16:0/20:0/0:0) => CL(10:0/14:0/16:0/20:0)
2-MLCL(10:0/14:0/16:0/0:0) => CL(10:0/14:0/16:0/20:1(11Z))
2-MLCL(10:0/14:0/16:0/0:0) => CL(10:0/14:0/16:0/20:1(13Z))
2-MLCL(14:0/16:0/22:0/0:0) => CL(10:0/14:0/16:0/22:0)
2-MLCL(10:0/14:0/16:0/0:0) => CL(10:0/14:0/16:0/22:1(11Z))
2-MLCL(10:0/14:0/16:0/0:0) => CL(10:0/14:0/16:0/22:1(9Z))
2-MLCL(14:0/16:0/24:0/0:0) => CL(10:0/14:0/16:0/24:0)
2-MLCL(10:0/14:0/16:0/0:0) => CL(10:0/14:0/16:0/24:1(11Z))
2-MLCL(10:0/14:0/16:0/0:0) => CL(10:0/14:0/16:0/24:1(9Z))
2-MLCL(14:0/16:0/26:0/0:0) => CL(10:0/14:0/16:0/26:0)
2-MLCL(10:0/14:0/16:0/0:0) => CL(10:0/14:0/16:0/26:1(11Z))
2-MLCL(10:0/14:0/16:0/0:0) => CL(10:0/14:0/16:0/26:1(9Z))
2-MLCL(10:0/14:0/16:0/0:0) => CL(10:0/14:0/16:0/28:0)
2-MLCL(10:0/14:0/16:0/0:0) => CL(10:0/14:0/16:0/28:1(11Z))
2-MLCL(10:0/14:0/16:0/0:0) => CL(10:0/14:0/16:0/28:1(9Z))
2-MLCL(10:0/14:0/16:0/0:0) => CL(10:0/14:0/16:0/30:0)
2-MLCL(16:0/16:0/16:0/0:0) => CL(10:0/14:0/16:1(11Z)/20:0)
2-MLCL(16:0/16:0/16:0/0:0) => CL(10:0/14:0/16:1(11Z)/20:1(11Z))
2-MLCL(16:0/16:0/16:0/0:0) => CL(10:0/14:0/16:1(11Z)/20:1(13Z))
2-MLCL(16:0/16:0/16:0/0:0) => CL(10:0/14:0/16:1(11Z)/22:0)
2-MLCL(16:0/16:0/16:0/0:0) => CL(10:0/14:0/16:1(11Z)/22:1(11Z))
2-MLCL(16:0/16:0/16:0/0:0) => CL(10:0/14:0/16:1(11Z)/22:1(9Z))
2-MLCL(16:0/16:0/16:0/0:0) => CL(10:0/14:0/16:1(11Z)/24:0)
2-MLCL(16:0/16:0/16:0/0:0) => CL(10:0/14:0/16:1(11Z)/24:1(11Z))
2-MLCL(16:0/16:0/16:0/0:0) => CL(10:0/14:0/16:1(11Z)/24:1(9Z))
2-MLCL(16:0/16:0/16:0/0:0) => CL(10:0/14:0/16:1(11Z)/26:0)
2-MLCL(16:0/16:0/16:0/0:0) => CL(10:0/14:0/16:1(11Z)/26:1(11Z))
2-MLCL(16:0/16:0/16:0/0:0) => CL(10:0/14:0/16:1(11Z)/26:1(9Z))
2-MLCL(10:0/14:0/18:0/0:0) => CL(10:0/14:0/18:0/20:1(13Z))
2-MLCL(14:0/18:0/22:0/0:0) => CL(10:0/14:0/18:0/22:0)
2-MLCL(14:0/18:0/24:0/0:0) => CL(10:0/14:0/18:0/24:0)
2-MLCL(10:0/14:0/18:0/0:0) => CL(10:0/14:0/18:0/24:1(11Z))
2-MLCL(10:0/14:0/18:0/0:0) => CL(10:0/14:0/18:0/24:1(9Z))
2-MLCL(10:0/14:0/18:0/0:0) => CL(10:0/14:0/18:0/26:0)
2-MLCL(10:0/14:0/18:0/0:0) => CL(10:0/14:0/18:0/26:1(11Z))
2-MLCL(10:0/14:0/18:0/0:0) => CL(10:0/14:0/18:0/26:1(9Z))
2-MLCL(10:0/14:0/18:0/0:0) => CL(10:0/14:0/18:0/28:0)
2-MLCL(10:0/14:0/18:0/0:0) => CL(10:0/14:0/18:0/28:1(11Z))
2-MLCL(10:0/14:0/18:0/0:0) => CL(10:0/14:0/18:0/28:1(9Z))
2-MLCL(10:0/14:0/18:0/0:0) => CL(10:0/14:0/18:0/30:0)
2-MLCL(16:0/16:0/16:0/0:0) => CL(10:0/14:0/18:1(11Z)/18:1(9Z))
2-MLCL(16:0/16:0/16:0/0:0) => CL(10:0/14:0/18:1(11Z)/20:0)
2-MLCL(16:0/16:0/16:0/0:0) => CL(10:0/14:0/18:1(11Z)/20:1(11Z))
2-MLCL(16:0/16:0/16:0/0:0) => CL(10:0/14:0/18:1(11Z)/20:1(13Z))
2-MLCL(16:0/16:0/16:0/0:0) => CL(10:0/14:0/18:1(11Z)/22:0)
2-MLCL(16:0/16:0/16:0/0:0) => CL(10:0/14:0/18:1(11Z)/22:1(11Z))
2-MLCL(16:0/16:0/16:0/0:0) => CL(10:0/14:0/18:1(11Z)/22:1(9Z))
2-MLCL(16:0/16:0/16:0/0:0) => CL(10:0/14:0/18:1(11Z)/24:1(11Z))
2-MLCL(16:0/16:0/16:0/0:0) => CL(10:0/14:0/18:1(11Z)/24:1(9Z))
2-MLCL(16:0/16:0/16:0/0:0) => CL(10:0/14:0/18:1(11Z)/26:0)
2-MLCL(16:0/16:0/16:0/0:0) => CL(10:0/14:0/18:1(11Z)/26:1(9Z))
2-MLCL(16:0/16:0/16:0/0:0) => CL(10:0/14:0/18:1(11Z)/28:0)
2-MLCL(16:0/16:0/16:0/0:0) => CL(10:0/14:0/18:1(11Z)/28:1(11Z))
2-MLCL(16:0/16:0/16:0/0:0) => CL(10:0/14:0/18:1(11Z)/28:1(9Z))
2-MLCL(16:0/16:0/16:0/0:0) => CL(10:0/14:0/18:1(11Z)/30:0)
2-MLCL(10:0/14:0/18:1(9Z)/0:0) => CL(10:0/14:0/18:1(9Z)/18:1(11Z))
2-MLCL(10:0/14:0/18:1(9Z)/0:0) => CL(10:0/14:0/18:1(9Z)/18:1(9Z))
2-MLCL(10:0/14:0/18:1(9Z)/0:0) => CL(10:0/14:0/18:1(9Z)/20:0)
2-MLCL(10:0/14:0/18:1(9Z)/0:0) => CL(10:0/14:0/18:1(9Z)/20:1(11Z))
2-MLCL(10:0/14:0/18:1(9Z)/0:0) => CL(10:0/14:0/18:1(9Z)/20:1(13Z))
2-MLCL(10:0/14:0/18:1(9Z)/0:0) => CL(10:0/14:0/18:1(9Z)/22:0)
2-MLCL(10:0/14:0/18:1(9Z)/0:0) => CL(10:0/14:0/18:1(9Z)/22:1(11Z))
2-MLCL(10:0/14:0/18:1(9Z)/0:0) => CL(10:0/14:0/18:1(9Z)/22:1(9Z))
2-MLCL(10:0/14:0/18:1(9Z)/0:0) => CL(10:0/14:0/18:1(9Z)/24:0)
2-MLCL(10:0/14:0/18:1(9Z)/0:0) => CL(10:0/14:0/18:1(9Z)/24:1(11Z))
2-MLCL(10:0/14:0/18:1(9Z)/0:0) => CL(10:0/14:0/18:1(9Z)/24:1(9Z))
2-MLCL(10:0/14:0/18:1(9Z)/0:0) => CL(10:0/14:0/18:1(9Z)/26:0)
2-MLCL(10:0/14:0/18:1(9Z)/0:0) => CL(10:0/14:0/18:1(9Z)/26:1(11Z))
2-MLCL(10:0/14:0/18:1(9Z)/0:0) => CL(10:0/14:0/18:1(9Z)/26:1(9Z))
2-MLCL(10:0/14:0/18:1(9Z)/0:0) => CL(10:0/14:0/18:1(9Z)/28:0)
2-MLCL(10:0/14:0/18:1(9Z)/0:0) => CL(10:0/14:0/18:1(9Z)/28:1(11Z))
2-MLCL(10:0/14:0/18:1(9Z)/0:0) => CL(10:0/14:0/18:1(9Z)/28:1(9Z))
2-MLCL(10:0/14:0/18:1(9Z)/0:0) => CL(10:0/14:0/18:1(9Z)/30:0)
2-MLCL(10:0/14:0/20:1(11Z)/0:0) => CL(10:0/14:0/20:1(11Z)/26:1(9Z))
2-MLCL(10:0/14:0/20:1(11Z)/0:0) => CL(10:0/14:0/20:1(11Z)/28:0)
2-MLCL(10:0/14:0/20:1(11Z)/0:0) => CL(10:0/14:0/20:1(11Z)/28:1(11Z))
2-MLCL(10:0/14:0/20:1(11Z)/0:0) => CL(10:0/14:0/20:1(11Z)/28:1(9Z))
2-MLCL(16:0/16:0/16:0/0:0) => CL(10:0/14:0/20:1(13Z)/20:1(11Z))
2-MLCL(16:0/16:0/16:0/0:0) => CL(10:0/14:0/20:1(13Z)/20:1(13Z))
2-MLCL(16:0/16:0/16:0/0:0) => CL(10:0/14:0/20:1(13Z)/22:0)
2-MLCL(16:0/16:0/16:0/0:0) => CL(10:0/14:0/20:1(13Z)/22:1(11Z))
2-MLCL(16:0/16:0/16:0/0:0) => CL(10:0/14:0/20:1(13Z)/22:1(9Z))
2-MLCL(16:0/16:0/16:0/0:0) => CL(10:0/14:0/20:1(13Z)/24:0)
2-MLCL(16:0/16:0/16:0/0:0) => CL(10:0/14:0/20:1(13Z)/24:1(11Z))
2-MLCL(16:0/16:0/16:0/0:0) => CL(10:0/14:0/20:1(13Z)/24:1(9Z))
2-MLCL(16:0/16:0/16:0/0:0) => CL(10:0/14:0/20:1(13Z)/26:0)
2-MLCL(16:0/16:0/16:0/0:0) => CL(10:0/14:0/20:1(13Z)/26:1(9Z))
2-MLCL(16:0/16:0/16:0/0:0) => CL(10:0/14:0/20:1(13Z)/28:0)
2-MLCL(16:0/16:0/16:0/0:0) => CL(10:0/14:0/20:1(13Z)/28:1(11Z))
2-MLCL(10:0/14:0/22:0/0:0) => CL(10:0/14:0/22:0/22:0)
2-MLCL(10:0/14:0/22:0/0:0) => CL(10:0/14:0/22:0/22:1(11Z))
2-MLCL(10:0/14:0/22:0/0:0) => CL(10:0/14:0/22:0/22:1(9Z))
2-MLCL(10:0/14:0/22:0/0:0) => CL(10:0/14:0/22:0/24:0)
2-MLCL(10:0/14:0/22:0/0:0) => CL(10:0/14:0/22:0/24:1(11Z))
2-MLCL(10:0/14:0/22:0/0:0) => CL(10:0/14:0/22:0/24:1(9Z))
2-MLCL(10:0/14:0/22:0/0:0) => CL(10:0/14:0/22:0/26:0)
2-MLCL(16:0/16:0/16:0/0:0) => CL(10:0/14:0/23:1(9Z)/25:0)
2-MLCL(16:0/16:0/16:0/0:0) => CL(10:0/14:0/23:1(9Z)/25:1(11Z))
2-MLCL(16:0/16:0/16:0/0:0) => CL(10:0/14:0/23:1(9Z)/25:1(9Z))
2-MLCL(10:0/14:0/24:0/0:0) => CL(10:0/14:0/24:0/24:0)
2-MLCL(16:0/16:0/16:0/0:0) => CL(10:0/14:0/24:1(11Z)/24:0)
2-MLCL(16:0/16:0/16:0/0:0) => CL(10:0/14:0/24:1(11Z)/24:1(11Z))
2-MLCL(16:0/16:0/16:0/0:0) => CL(10:0/14:0/24:1(11Z)/24:1(9Z))
2-MLCL(16:0/16:0/16:0/0:0) => CL(10:0/14:0/24:1(9Z)/24:0)
2-MLCL(16:0/16:0/16:0/0:0) => CL(10:0/14:0/24:1(9Z)/24:1(11Z))
2-MLCL(16:0/16:0/16:0/0:0) => CL(10:0/14:0/24:1(9Z)/24:1(9Z))
2-MLCL(16:0/16:0/16:0/0:0) => CL(10:0/14:1(11Z)/14:1(11Z)/22:0)
2-MLCL(16:0/16:0/16:0/0:0) => CL(10:0/14:1(11Z)/14:1(11Z)/22:1(11Z))
2-MLCL(16:0/16:0/16:0/0:0) => CL(10:0/14:1(11Z)/14:1(11Z)/22:1(9Z))
2-MLCL(16:0/16:0/16:0/0:0) => CL(10:0/14:1(11Z)/14:1(11Z)/24:0)
2-MLCL(16:0/16:0/16:0/0:0) => CL(10:0/14:1(11Z)/14:1(11Z)/24:1(11Z))
2-MLCL(16:0/16:0/16:0/0:0) => CL(10:0/14:1(11Z)/14:1(11Z)/24:1(9Z))
2-MLCL(16:0/16:0/16:0/0:0) => CL(10:0/14:1(11Z)/14:1(11Z)/26:0)
2-MLCL(16:0/16:0/16:0/0:0) => CL(10:0/14:1(11Z)/14:1(11Z)/26:1(11Z))
2-MLCL(16:0/16:0/16:0/0:0) => CL(10:0/14:1(11Z)/14:1(11Z)/26:1(9Z))
2-MLCL(16:0/16:0/16:0/0:0) => CL(10:0/14:1(11Z)/14:1(11Z)/28:0)
2-MLCL(16:0/16:0/16:0/0:0) => CL(10:0/14:1(11Z)/14:1(11Z)/28:1(11Z))
2-MLCL(16:0/16:0/16:0/0:0) => CL(10:0/14:1(11Z)/14:1(11Z)/28:1(9Z))
2-MLCL(16:0/16:0/16:0/0:0) => CL(10:0/14:1(11Z)/14:1(11Z)/30:0)
2-MLCL(16:0/16:0/16:0/0:0) => CL(10:0/14:1(11Z)/14:1(9Z)/22:0)
2-MLCL(16:0/16:0/16:0/0:0) => CL(10:0/14:1(11Z)/14:1(9Z)/22:1(11Z))
2-MLCL(16:0/16:0/16:0/0:0) => CL(10:0/14:1(11Z)/14:1(9Z)/22:1(9Z))
2-MLCL(16:0/16:0/16:0/0:0) => CL(10:0/14:1(11Z)/14:1(9Z)/24:0)
2-MLCL(16:0/16:0/16:0/0:0) => CL(10:0/14:1(11Z)/14:1(9Z)/24:1(11Z))
2-MLCL(16:0/16:0/16:0/0:0) => CL(10:0/14:1(11Z)/14:1(9Z)/24:1(9Z))
2-MLCL(16:0/16:0/16:0/0:0) => CL(10:0/14:1(11Z)/14:1(9Z)/26:0)
2-MLCL(16:0/16:0/16:0/0:0) => CL(10:0/14:1(11Z)/14:1(9Z)/26:1(11Z))
2-MLCL(16:0/16:0/16:0/0:0) => CL(10:0/14:1(11Z)/14:1(9Z)/26:1(9Z))
2-MLCL(16:0/16:0/16:0/0:0) => CL(10:0/14:1(11Z)/14:1(9Z)/28:0)
2-MLCL(16:0/16:0/16:0/0:0) => CL(10:0/14:1(11Z)/14:1(9Z)/28:1(11Z))
2-MLCL(16:0/16:0/16:0/0:0) => CL(10:0/14:1(11Z)/14:1(9Z)/28:1(9Z))
2-MLCL(16:0/16:0/16:0/0:0) => CL(10:0/14:1(11Z)/14:1(9Z)/30:0)
2-MLCL(16:0/16:0/16:0/0:0) => CL(10:0/14:1(11Z)/15:0/23:1(11Z))
2-MLCL(16:0/16:0/16:0/0:0) => CL(10:0/14:1(11Z)/15:0/23:1(9Z))
2-MLCL(16:0/16:0/16:0/0:0) => CL(10:0/14:1(11Z)/15:0/25:0)
2-MLCL(16:0/16:0/16:0/0:0) => CL(10:0/14:1(11Z)/15:0/25:1(11Z))
2-MLCL(16:0/16:0/16:0/0:0) => CL(10:0/14:1(11Z)/15:0/27:0)
2-MLCL(16:0/16:0/16:0/0:0) => CL(10:0/14:1(11Z)/15:0/27:1(11Z))
2-MLCL(16:0/16:0/16:0/0:0) => CL(10:0/14:1(11Z)/15:0/27:1(9Z))
2-MLCL(16:0/16:0/16:0/0:0) => CL(10:0/14:1(11Z)/15:0/29:0)
2-MLCL(16:0/16:0/16:0/0:0) => CL(10:0/14:1(11Z)/15:1(11Z)/23:1(11Z))
2-MLCL(16:0/16:0/16:0/0:0) => CL(10:0/14:1(11Z)/15:1(11Z)/23:1(9Z))
2-MLCL(16:0/16:0/16:0/0:0) => CL(10:0/14:1(11Z)/15:1(11Z)/25:0)
2-MLCL(16:0/16:0/16:0/0:0) => CL(10:0/14:1(11Z)/15:1(11Z)/25:1(9Z))
2-MLCL(16:0/16:0/16:0/0:0) => CL(10:0/14:1(11Z)/16:0/28:0)
2-MLCL(16:0/16:0/16:0/0:0) => CL(10:0/14:1(11Z)/16:0/28:1(11Z))
2-MLCL(16:0/16:0/16:0/0:0) => CL(10:0/14:1(11Z)/16:0/28:1(9Z))
2-MLCL(16:0/16:0/16:0/0:0) => CL(10:0/14:1(11Z)/16:0/30:0)
2-MLCL(16:0/16:0/16:0/0:0) => CL(10:0/14:1(11Z)/16:1(11Z)/20:1(13Z))
2-MLCL(16:0/16:0/16:0/0:0) => CL(10:0/14:1(11Z)/16:1(11Z)/22:1(11Z))
2-MLCL(16:0/16:0/16:0/0:0) => CL(10:0/14:1(11Z)/16:1(11Z)/22:1(9Z))
2-MLCL(16:0/16:0/16:0/0:0) => CL(10:0/14:1(11Z)/16:1(11Z)/24:0)
2-MLCL(16:0/16:0/16:0/0:0) => CL(10:0/14:1(11Z)/16:1(11Z)/24:1(11Z))
2-MLCL(16:0/16:0/16:0/0:0) => CL(10:0/14:1(11Z)/16:1(11Z)/24:1(9Z))
2-MLCL(16:0/16:0/16:0/0:0) => CL(10:0/14:1(11Z)/16:1(11Z)/26:0)
2-MLCL(16:0/16:0/16:0/0:0) => CL(10:0/14:1(11Z)/16:1(11Z)/26:1(11Z))
2-MLCL(16:0/16:0/16:0/0:0) => CL(10:0/14:1(11Z)/16:1(11Z)/26:1(9Z))
2-MLCL(16:0/16:0/16:0/0:0) => CL(10:0/14:1(11Z)/16:1(11Z)/28:0)
2-MLCL(16:0/16:0/16:0/0:0) => CL(10:0/14:1(11Z)/16:1(11Z)/28:1(11Z))
2-MLCL(16:0/16:0/16:0/0:0) => CL(10:0/14:1(11Z)/16:1(11Z)/28:1(9Z))
2-MLCL(16:0/16:0/16:0/0:0) => CL(10:0/14:1(11Z)/16:1(11Z)/30:0)
2-MLCL(16:0/16:0/16:0/0:0) => CL(10:0/14:1(11Z)/16:1(9Z)/20:0)
2-MLCL(16:0/16:0/16:0/0:0) => CL(10:0/14:1(11Z)/16:1(9Z)/20:1(11Z))
2-MLCL(16:0/16:0/16:0/0:0) => CL(10:0/14:1(11Z)/16:1(9Z)/20:1(13Z))
2-MLCL(16:0/16:0/16:0/0:0) => CL(10:0/14:1(11Z)/16:1(9Z)/22:0)
2-MLCL(16:0/16:0/16:0/0:0) => CL(10:0/14:1(11Z)/16:1(9Z)/22:1(11Z))
2-MLCL(16:0/16:0/16:0/0:0) => CL(10:0/14:1(11Z)/18:0/26:1(9Z))
2-MLCL(16:0/16:0/16:0/0:0) => CL(10:0/14:1(11Z)/18:0/28:0)
2-MLCL(16:0/16:0/16:0/0:0) => CL(10:0/14:1(11Z)/18:0/28:1(11Z))
2-MLCL(16:0/16:0/16:0/0:0) => CL(10:0/14:1(11Z)/18:0/28:1(9Z))
2-MLCL(16:0/16:0/16:0/0:0) => CL(10:0/14:1(11Z)/18:0/30:0)
2-MLCL(16:0/16:0/16:0/0:0) => CL(10:0/14:1(11Z)/18:1(11Z)/18:1(11Z))
2-MLCL(16:0/16:0/16:0/0:0) => CL(10:0/14:1(11Z)/18:1(11Z)/18:1(9Z))
2-MLCL(16:0/16:0/16:0/0:0) => CL(10:0/14:1(11Z)/18:1(11Z)/20:0)
2-MLCL(16:0/16:0/16:0/0:0) => CL(10:0/14:1(11Z)/18:1(11Z)/20:1(11Z))
2-MLCL(16:0/16:0/16:0/0:0) => CL(10:0/14:1(11Z)/18:1(11Z)/20:1(13Z))
2-MLCL(16:0/16:0/16:0/0:0) => CL(10:0/14:1(11Z)/18:1(11Z)/22:0)
2-MLCL(16:0/16:0/16:0/0:0) => CL(10:0/14:1(11Z)/18:1(11Z)/22:1(11Z))
2-MLCL(16:0/16:0/16:0/0:0) => CL(10:0/14:1(11Z)/18:1(11Z)/22:1(9Z))
2-MLCL(16:0/16:0/16:0/0:0) => CL(10:0/14:1(11Z)/18:1(11Z)/24:0)
2-MLCL(16:0/16:0/16:0/0:0) => CL(10:0/14:1(11Z)/18:1(11Z)/24:1(11Z))
2-MLCL(16:0/16:0/16:0/0:0) => CL(10:0/14:1(11Z)/18:1(11Z)/24:1(9Z))
2-MLCL(16:0/16:0/16:0/0:0) => CL(10:0/14:1(11Z)/18:1(11Z)/26:0)
2-MLCL(16:0/16:0/16:0/0:0) => CL(10:0/14:1(11Z)/18:1(11Z)/26:1(11Z))
2-MLCL(16:0/16:0/16:0/0:0) => CL(10:0/14:1(11Z)/18:1(11Z)/26:1(9Z))
2-MLCL(16:0/16:0/16:0/0:0) => CL(10:0/14:1(11Z)/18:1(11Z)/28:0)
2-MLCL(16:0/16:0/16:0/0:0) => CL(10:0/14:1(11Z)/18:1(11Z)/28:1(11Z))
2-MLCL(16:0/16:0/16:0/0:0) => CL(10:0/14:1(11Z)/18:1(11Z)/28:1(9Z))
2-MLCL(16:0/16:0/16:0/0:0) => CL(10:0/14:1(11Z)/18:1(11Z)/30:0)
2-MLCL(16:0/16:0/16:0/0:0) => CL(10:0/14:1(11Z)/18:1(9Z)/18:1(11Z))